Fatty acid biosynthesis in Bacteroides fragilis (strain ATCC 25285 / DSM 2151 / CCUG 4856 / JCM 11019 / LMG 10263 / NCTC 9343 / Onslow / VPI 2553 / EN-2)

Class: Lipid metabolism

Member: Acyl carrier protein, gene acpP (BF0179), UniProt Q5LIS0
  Location: Cytoplasm
  Function: Carrier of the growing fatty acid chain in fatty acid biosynthesis.
  Evidence for the pathway: by sequence model
